# Malate dehydrogenase, cytoplasmic (MDH2, YOL126C, UniProt P22133)

Organism: Saccharomyces cerevisiae S288C
EC: 1.1.1.37
Location: Cytoplasm
General function: Involved in oxidoreductase activity, acting on the CH-OH group of donors, NAD or NADP as acceptor
Specific function: The isoenzyme MDH2 may function primarily in the glyoxylate cycle

## Pathways
Aspartate metabolism (PW002375); Glyoxylate cycle (PW002419); Pyruvate metabolism (PW002447); TCA Cycle (PW002377); Citrate cycle (TCA cycle) (ec00020); Glyoxylate and dicarboxylate metabolism (ec00630); Methane metabolism (ec00680); Pyruvate metabolism (ec00620)

## Metabolites
NAD; NADH; Oxalacetic acid; (S)-Malic acid; NAD(+); hydron

## Gene Ontology
Function: malate dehydrogenase activity; binding; oxidoreductase activity; oxidoreductase activity, acting on CH-OH group of donors; oxidoreductase activity, acting on the CH-OH group of donors, NAD or NADP as acceptor; catalytic activity; L-malate dehydrogenase activity
Process: metabolic process; malate metabolic process; cellular metabolic process; primary metabolic process; carbohydrate metabolic process; oxidation reduction; organic acid metabolic process; oxoacid metabolic process; carboxylic acid metabolic process; cellular carbohydrate metabolic process; dicarboxylic acid metabolic process

## References
PMID 1986231, PMID 8896265, PMID 9169874, PMID 3552052, PMID 14562106, PMID 18407956